DNASE1L3: pathway-derived functional interactions
Reactome functional interaction network. Organism: Homo sapiens.

DNASE1L3 is acted on by [expression control] EP300.